Pathway figure: New Strategies in Head and Neck Cancer: epidermal growth factor receptor inhibition in head and neck cancer.
Paper: New Strategies in Head and Neck Cancer: epidermal growth factor receptor inhibition in head and neck cancer. Lucy F. Chen, et al. Clin Cancer Res. ;16(9):2489-2495. PMC2887084, F1
Candidate Homo sapiens genes, from OCR of the figure and alias matching: EGF, TGFA, HRAS, HBEGF, GRB2, SRC, PTEN, MTOR, CCND1

Caption: EGFR Signaling Pathway and Several Mechanisms of Resistance to EGFR-Targeted TherapiesAbbreviations:EGFR: epidermal growth factor receptorK-Ras: v-KI-RAS2 Kirsten rat sarcoma viral oncogene homologH-Ras: v-Ha-ras Harvey rat sarcoma viral oncogene homologPTEN: phosphatidylinositol phosphatasemTOR: mammalian target of rapamycinmAbs: monoclonal antibodiesTKIs: tyrosine kinase inhibitors
